Target: KLF10
Organism: Homo sapiens
Identifier: Q13118
Protein name: Krueppel-like factor 10

Regulation collected from pathway and interaction resources:
CDK2 (Cyclin-dependent kinase 2) activates KLF10 [PhosphoSite, REACH, RLIMS-P, SIGNOR, Sparser, iPTMnet; PMID 25728284]
PIN1 (Peptidyl-prolyl cis-trans isomerase NIMA-interacting 1) inhibits KLF10 [SIGNOR; PMID 23994618]
RAF1 (RAF proto-oncogene serine/threonine-protein kinase) inhibits KLF10 [PhosphoSite, REACH, RLIMS-P, SIGNOR, Sparser, iPTMnet; PMID 23994618]
TYK2 (Non-receptor tyrosine-protein kinase TYK2) inhibits KLF10 [SIGNOR; PMID 21471442]
Signalling regulators without a cited paper, each acts on KLF10: PRKCI, PRKCZ [PhosphoSite]
Signalling regulators without a cited paper, each activates KLF10: TGFB1 [Wang]
CLOCK (Circadian locomoter output cycles protein kaput) induces transcription of KLF10 [ExTRI, NTNU.Curated; PMID 20385766]
EGR1 (Early growth response protein 1) regulates transcription of KLF10 [ARACNe-GTEx, ENCODE-proximal, PAZAR, ReMap, DoRothEA confidence B; PMID 20690147]
MLXIPL (Carbohydrate-responsive element-binding protein) induces transcription of KLF10 [ExTRI, NTNU.Curated; PMID 21856285]
VHL (von Hippel-Lindau disease tumor suppressor) represses transcription of KLF10 [SIGNOR, TRRUST; PMID 18359287]
Transcription factors without a cited paper, each regulates transcription of KLF10: E2F1 [PAZAR, ReMap, RegNetwork, TRED, DoRothEA confidence A]; E2F4 [JASPAR, PAZAR, RegNetwork, TRED, DoRothEA confidence A]
hsa-miR-126 targets the mRNA of KLF10 [miRTarBase; PMID 34031263]
hsa-miR-570 targets the mRNA of KLF10 [miRTarBase; PMID 32072011]
Phosphorylation at Thr93 by RAF1 [PhosphoSite, REACH, RLIMS-P, SIGNOR, Sparser; PMID 23994618]
Phosphorylation at Ser206 by CDK2 [PhosphoSite, REACH, RLIMS-P, SIGNOR, Sparser; PMID 25728284]
Phosphorylation at Ser384 by PRKCI [PhosphoSite]; PRKCZ [PhosphoSite]
Phosphorylation at Thr445 by PRKCI [PhosphoSite]; PRKCZ [PhosphoSite]
Binding partners, no direction known: SIAH1 [HINT, LMPID, Lit-BM-17; PMID 12072443, 25728284, 12626763]; SP1 [BioGRID, HINT, HPRD; PMID 15087465, 10976766]

Intercellular roles and location: intracellular
NetPath pathways: Transforming growth factor beta (TGF-beta) receptor